Hnrnpa0: innate immunity interactions
Curated in InnateDB. Organism: Mus musculus.

Hnrnpa0 interacts with Cxcl2 (physical association; Cxcl2 rna). coimmunoprecipitation, macrophage, PMID 12456657
Hnrnpa0 interacts with Tnf (physical association; Tnf rna). coimmunoprecipitation, macrophage, PMID 12456657